Category: plakophilin adhesion regulator
Organism: Homo sapiens
Source: HGNC, functional category of intercellular communication
Parent category: intracellular intercellular related

Members (3):
- PKP1, PKP2, PKP3